Tricarboxylic acid cycle in Pseudomonas aeruginosa (strain UCBPP-PA14)

Class: Carbohydrate metabolism

Sub-pathway: succinate from succinyl-CoA (ligase route)
Step 1 of 1: Succinate--CoA ligase [ADP-forming] subunit beta, gene sucC (PA14_43950), UniProt Q02K73, EC 6.2.1.5
  succinyl-CoA + ADP + phosphate => succinate + ATP + CoA [RHEA:17661]
  succinyl-CoA + GDP + phosphate => GTP + succinate + CoA [RHEA:22120]
  Cofactors: Mg(2+)
  Evidence for the pathway: by sequence model
